One subsystem of iECSE_1348, a genome-scale metabolic model of Escherichia coli SE11: 6 reactions and 1 gene.

- H+ [periplasm] + S-Methyl-L-methionine [periplasm] -> H+ [cytosol] + S-Methyl-L-methionine [cytosol]. S-methylmethionine permease (periplasm), no gene assigned.
- Butyrate (n-C4:0) [periplasm] + H+ [periplasm] <-> Butyrate (n-C4:0) [cytosol] + H+ [cytosol]. Butyrate transport via proton symport, reversible (periplasm), no gene assigned.
- 5-Dehydro-D-gluconate [periplasm] + H+ [periplasm] <-> 5-Dehydro-D-gluconate [cytosol] + H+ [cytosol]. 5-Dehydro-D-gluconate transport via proton symport, reversible (periplasm), no gene assigned.
- H+ [periplasm] + L-Idonate [periplasm] <-> H+ [cytosol] + L-Idonate [cytosol]. L-idonate transport via proton symport, reversible (periplasm) (EC 3.6.3), no gene assigned.
- H+ [cytosol] + Indole [cytosol] -> H+ [periplasm] + Indole [periplasm]. Indole transport via proton symport, irreversible (periplasm), encoded by ECSE_0488.
- Acetoacetate [periplasm] + H+ [periplasm] <-> Acetoacetate [cytosol] + H+ [cytosol]. Acetoacetate transport via proton symport  (periplasm), no gene assigned.

Subsystem: Transport; Inner Membrane